Disruption of the histone acetyltransferase MYST4 leads to a Noonan syndrome–like phenotype and hyperactivated MAPK signaling in humans and mice
Disruption of the histone acetyltransferase MYST4 leads to a Noonan syndrome–like phenotype and hyperactivated MAPK signaling in humans and mice. Michael Kraft, et al. J Clin Invest. 2011 Sep 1;121(9):3479-3491. PMC3163944, Figure 7

Overview of genes with ChIP-CHIP binding sites and differential expression. Three out of the four major branches of the MAPK signaling pathway are shown: ERK1/2 (MAP2K1/2), c-Jun, and p38 (modified from KEGG pathway map 04010; http://www.genome.jp/kegg/). Mutations affecting the ERK1/2 (MAP2K1/2) branch are identified in approximately 70% of patients with Noonan syndrome (genes marked with orange stars). Note that genes with significant ChIP-on-CHIP bindings sites (Supplemental Table 23) are marked in yellow; additional significantly differentially expressed genes in the human cell lines are marked with red boxes.

Automatic matches of the figure's words to Homo sapiens gene names (unchecked): PRKX, NTRK2, NTRK1, SRF, EGF, EGFR, MAP2K2, GRB2, ELK1, GAB2, SHOC2, DUSP2, PTPN5, GNA12, RASA2, STMN1, FLNA, JUND, ATF2, TNF, ELK4, FAS, DDIT3, DAXX, MAX, MEF2C, CD14
